The Water-Transporting Peptide Metallomacrocyclic Pore (WTP-MP) Family (TC 1.D.328)

Transporter Classification Database family. Class 1: Channels/Pores; subclass 1.D: Non-Ribosomally Synthesized Channels.

The Water-Transporting Peptide Metallomacrocyclic Pore (WTP-MP) Family Huang et al. 2023 developed self-assembling peptide-appended metallomacrocycle pores for selective water translocation. These pores exclude all ions. Unimolecular channels have been synthesized via complex synthetic steps. Ideally, simpler compounds requesting less synthetic steps should efficiently lead to selective channels by self-assembly. Huang et al. 2023 described a self-assembled peptide-bound Ni2+ metallomacrocycle, 1, in which rim-peptide-bound units are connected to a central macrocycle obtained via condensation in the presence of Ni2+ ions. Compound 1 achieves a single-channel permeability up to 107-108 water/s/channel and insignificant ion transport, which is 1 order of magnitude lower than those for aquaporins. Molecular simulations probe that spongelike aggregates can form to generate transient cluster water pathways through the bilayer. Altogether, adaptive metallosupramolecular self-assembly is an efficient and simple way to construct selective channel superstructures (Huang et al. 2023).